Curated chemical-gene interactions, Comparative Toxicogenomics Database
Organism: Bos taurus

The compound binds to protein:
- ALB (PMID 32600046)

Effects on cell and tissue processes:
- the compound affects response to heat, in Cell-Free System (PMID 32600046)
- [the compound affects response to heat] which affects the folding of ALB protein, in Cell-Free System (PMID 32600046)
- SOD1 protein inhibits the reaction [[the compound affects superoxide anion generation] which results in increased abundance of Superoxides], in A549 Cells, Cell Nucleus (PMID 33064449)

Compound: titanium dioxide (MeSH C009495)
